Enzyme: CDK15
Species: Mus musculus
Database: iPTMnet
Note: the organism is that of the substrates

Substrates (phosphorylation sites) (1):
- Birc5 (baculoviral IAP repeat-containing 5): T34 (UniProt); PMID 10949038
